Pathway: L-lysine biosynthesis via DAP pathway
Organism: Lactococcus lactis subsp. cremoris (strain SK11)

Class: Amino-acid biosynthesis

Sub-pathway: (S)-tetrahydrodipicolinate from L-aspartate
Step 3 of 4: 4-hydroxy-tetrahydrodipicolinate synthase, gene dapA (LACR_1729), UniProt Q02XU7, EC 4.3.3.7
  L-aspartate 4-semialdehyde + pyruvate = (2S,4S)-4-hydroxy-2,3,4,5-tetrahydrodipicolinate + H2O + H(+) [RHEA:34171]
  Location: Cytoplasm
  Evidence for the pathway: by sequence model
Step 4 of 4: 4-hydroxy-tetrahydrodipicolinate reductase, gene dapB (LACR_1655), UniProt Q02Y20, EC 1.17.1.8
  (S)-2,3,4,5-tetrahydrodipicolinate + NAD(+) + H2O = (2S,4S)-4-hydroxy-2,3,4,5-tetrahydrodipicolinate + NADH + H(+) [RHEA:35323]
  (S)-2,3,4,5-tetrahydrodipicolinate + NADP(+) + H2O = (2S,4S)-4-hydroxy-2,3,4,5-tetrahydrodipicolinate + NADPH + H(+) [RHEA:35331]
  Location: Cytoplasm
  Function: Catalyzes the conversion of 4-hydroxy-tetrahydrodipicolinate (HTPA) to tetrahydrodipicolinate.
  Evidence for the pathway: by sequence model

Sub-pathway: LL-2,6-diaminopimelate from (S)-tetrahydrodipicolinate (acetylase route)
Step 1 of 3: 2,3,4,5-tetrahydropyridine-2,6-dicarboxylate N-acetyltransferase, gene dapH (LACR_0293), UniProt Q032G9, EC 2.3.1.89
  (S)-2,3,4,5-tetrahydrodipicolinate + acetyl-CoA + H2O = L-2-acetamido-6-oxoheptanedioate + CoA [RHEA:13085]
  Evidence for the pathway: by sequence model
Step 3 of 3: N-acetyldiaminopimelate deacetylase, gene LACR_0294, UniProt Q032G8, EC 3.5.1.47
  N-acetyl-(2S,6S)-2,6-diaminopimelate + H2O = (2S,6S)-2,6-diaminopimelate + acetate [RHEA:20405]
  Function: Catalyzes the conversion of N-acetyl-diaminopimelate to diaminopimelate and acetate.
  Evidence for the pathway: by sequence model
